EC 4.2.3.131: miltiradiene synthase

Class: Lyases (EC 4.-.-.-) > Carbon-oxygen lyases (EC 4.2.-.-) > Acting on phosphates (EC 4.2.3.-)
Reaction catalysed:
- (+)-copalyl diphosphate = miltiradiene + diphosphate
Rhea reactions: (+)-copalyl diphosphate = miltiradiene + diphosphate (RHEA:33983)
Comments:
- Isolated from the plants Rosmarinus officinalis (rosemary) and Salvia miltiorrhiza.
- The enzyme from the plant Selaginella moellendorffii is mutifunctional and also catalyzes EC 5.5.1.12.
Cofactors recorded on its proteins: Mg(2+) (6)
Pathways recorded on its proteins:
- Secondary metabolite biosynthesis; terpenoid biosynthesis (6)

Swiss-Prot proteins (6 in 5 organisms):
- Isodon japonicus (Scutellaria japonica): KSL2 (A0A5P8DI07)
- Isodon rubescens (Rabdosia rubescens): KSL1 (A0A1W6QDI7), KSL3 (A0A1X9ISH5)
- Marrubium vulgare (White horehound): ELS (A0A075FBG7)
- Salvia miltiorrhiza (Chinese sage): KSL1 (C8XPS0)
- Selaginella moellendorffii (Gemmiferous spikemoss) (Kungiselaginella moellendorffii): MDS (G9MAN7)
